# Putative pyridoxal kinase BUD16 (BUD16, YEL029C, UniProt P39988); also called Bud site selection protein 16

Organism: Saccharomyces cerevisiae S288C
EC: 2.7.1.35
Location: Cytoplasm. Nucleus
General function: Involved in pyridoxal kinase activity
Specific function: Required for synthesis of pyridoxal-5-phosphate from vitamin B6. Important for bud site selection

## Pathways
Vitamin B6 metabolism (ec00750)

## Metabolites
Adenosine triphosphate; Pyridoxal 5'-phosphate; Pyridoxal; ADP

## Gene Ontology
Function: pyridoxal kinase activity; catalytic activity; transferase activity; transferase activity, transferring phosphorus-containing groups; kinase activity
Process: vitamin metabolic process; water-soluble vitamin metabolic process; vitamin B6 metabolic process; pyridoxine metabolic process; pyridoxine biosynthetic process; metabolic process; small molecule metabolic process

## References
PMID 9169868, PMID 11452010, PMID 14562095